PDIA6: innate immunity interactions
Curated in InnateDB. Organism: Homo sapiens.

- ADRB2 physically associates with PDIA6 (physical association). coimmunoprecipitation, epithelial cell, embryonic kidney cell line, PMID 23798571